MNXR187006: 20,21-diprenylterpendole I monooxygenase

Reaction: 20,21-diprenylterpendole I (MNXM1100320) + 3 Reduced flavin (MNXM728242) + 3 O2 (MNXM735438) = lolitriol (MNXM1100329) + 3 Flavin (MNXM729101) + 4 H2O (WATER)
Not balanced or not checked.
Compounds:
- 20,21-diprenylterpendole I (MNXM1100320; chebi:181372), C37H51NO5, charge 0, SMILES CC(C)=CCC1=C(CC=C(C)C)C2=C(C=C1)NC1=C2C[C@@H]2CC[C@@]3(O)[C@@]45O[C@@H]4[C@H](O)[C@@H](C(C)(C)O)O[C@H]5CC[C@]3(C)[C@@]12C
- Reduced flavin (MNXM728242; seedM:cpd21035), C12H11N4O2*, charge 0, SMILES [*]N1C2=CC(C)=C(C)C=C2NC2C(=O)NC(=O)N=C21
- O2 (MNXM735438; chebi:15379), O2, charge 0, SMILES O=O
- lolitriol (MNXM1100329; chebi:182758), C37H49NO7, charge 0, SMILES CC(C)(O)[C@H]1O[C@H]2CC[C@@]3(C)[C@@](O)(CC[C@H]4CC5=C(NC6=C5C5=C(C=C6)C(=O)[C@@H]6[C@@H](C5)C(C)(C)OC6(C)C)[C@@]43C)[C@]23O[C@@H]3[C@@H]1O
- Flavin (MNXM729101; seedM:cpd11630), C12H9N4O2*, charge 0, SMILES [*]N1C2=CC(C)=C(C)C=C2N=C2C(=O)NC(=O)N=C21
- H2O (WATER; mnx:WATER), H2O, charge 0, SMILES [H]O[H]

The same reaction in each source database:
- ModelSEED rxn46673 (20,21-diprenylterpendole I monooxygenase): 3 O2 + 3 Reduced flavin + 20,21-diprenylterpendole I = 4 H2O + 3 H+ + 3 Flavin + lolitriol
